Enzyme: diacylglycerol diphosphate phosphatase
EC 3.6.1.75
Class: Hydrolases > Acting on acid anhydrides > In phosphorus-containing anhydrides
Systematic name: 1,2-diacyl-sn-glycerol 3-phosphate phosphohydrolase
Also called: DGPP phosphatase; DGPP phosphohydrolase; DPP1; DPPL1; DPPL2; PAP2; pyrophosphate phosphatase

[Reaction]
- 1,2-diacyl-sn-glycerol 3-diphosphate + H2O = 1,2-diacyl-sn-glycerol 3-phosphate + phosphate

[Reactions in KEGG]
- 1,2-Diacyl-sn-glycerol 3-diphosphate + H2O <=> Phosphatidate + Orthophosphate (R09644)

[Substrates]
- 1,2-diacyl-sn-glycerol 3-diphosphate; H2O

[Products]
- 1,2-diacyl-sn-glycerol 3-phosphate; phosphate

[Comment]
- The bifunctional enzyme catalyses the dephosphorylation of diacylglycerol diphosphate to phosphatidate and the subsequent dephosphorylation of phosphatidate to diacylglycerol (cf. phosphatidate phosphatase (EC 3.1.3.4)). It regulates intracellular levels of diacylglycerol diphosphate and phosphatidate, phospholipid molecules believed to play a signalling role in stress response [6]. The phosphatase activity of the bifunctional enzyme is Mg2+-independent and N-ethylmaleimide-insensitive and is distinct from the Mg2+-dependent and N-ethylmaleimide-sensitive enzyme EC 3.1.3.4 (phosphatidate phosphatase) [5].The diacylglycerol pyrophosphate phosphatase activity in Saccharomyces cerevisiae is induced by zinc depletion, by inositol supplementation, and when cells enter the stationary phase [4].

[Orthologs]
- diacylglycerol diphosphate phosphatase / phosphatidate phosphatase (DPP1, DPPL, K18693): human PLPP4, PLPP5; budding yeast DPP1, LPP1; Arabidopsis LPP2, PAP1, LPP3, LPP4
- phosphatidylglycerophosphatase B (pgpB, K01096): E. coli pgpB

[History]
- EC 3.6.1.75 created 2010 as EC 3.1.3.81, 2022 transferred to EC 3.6.1.75

[References]
- Dillon DA et al. The Escherichia coli pgpB gene encodes for a diacylglycerol pyrophosphate phosphatase activity. J Biol Chem 271:30548-53 (1996) PMID:8940025
- Dillon DA et al. Mammalian Mg2+-independent phosphatidate phosphatase (PAP2) displays diacylglycerol pyrophosphate phosphatase activity. J Biol Chem 272:10361-6 (1997) PMID:9099673
- Wu WI et al. Purification and characterization of diacylglycerol pyrophosphate phosphatase from Saccharomyces cerevisiae. J Biol Chem 271:1868-76 (1996) PMID:8567632
- Oshiro J et al. Diacylglycerol pyrophosphate phosphatase in Saccharomyces cerevisiae. Biochim Biophys Acta 1635:1-9 (2003) PMID:14642771
- Carman GM. Phosphatidate phosphatases and diacylglycerol pyrophosphate phosphatases in Saccharomyces cerevisiae and Escherichia coli. Biochim Biophys Acta 1348:45-55 (1997) PMID:9370315
- Han GS et al. Regulation of the Saccharomyces cerevisiae DPP1-encoded diacylglycerol pyrophosphate phosphatase by zinc. J Biol Chem 276:10126-33 (2001) PMID:11139591
